Curated chemical-gene interactions, Comparative Toxicogenomics Database
Organism: organism not stated

The compound results in decreased activity of protein:
- PTGS2 (PMID 19616084)

Compound: SC 791 (MeSH C553330)
